Ortholog: Rho guanine nucleotide exchange factor 7
KEGG ortholog K13710
Symbol: ARHGEF7, PIXB

Pathways
Regulation of actin cytoskeleton (map04810)
Yersinia infection (map05135)

Functional classification
KEGG Orthology (KO) > Brite Hierarchies > Protein families: genetic information processing > Membrane trafficking
Membrane trafficking > Others > Rho GTPase associated proteins > Rho guanine nucleotide exchange factors (GEFs)

Genes in model organisms
Homo sapiens (human): ARHGEF7
Mus musculus (house mouse): Arhgef7
Caenorhabditis elegans (nematode): pix-1
Rattus norvegicus (rat): Arhgef7
Danio rerio (zebrafish): arhgef7b, arhgef7a

Cross-references
GO: 0005085

References
Saneyoshi T et al. Activity-dependent synaptogenesis: regulation by a CaM-kinase kinase/CaM-kinase I/betaPIX signaling complex. Neuron 57:94-107 (2008) doi:10.1016/j.neuron.2007.11.016
